A KEGG ortholog group

[Pathways]
  Quorum sensing (map02024)

[Functional classification]
  KEGG Orthology (KO) > Brite Hierarchies > Protein families: metabolism > Peptidases and inhibitors
  Peptidases and inhibitors > Metallo peptidases > Family M4: thermolysin family

The ortholog described above: neutral peptidase B
KEGG ortholog K08777
Symbol: nprB
EC: 3.4.24.-

[Genes in model organisms]
  Bacillus subtilis subsp. subtilis 168: nprB

[Cross-references]
  COG: COG3227

[References]
  Tran L et al. Cloning and expression of a novel protease gene encoding an extracellular neutral protease from Bacillus subtilis. J Bacteriol 173:6364-72 (1991) PMID:1917867
